FSH1 (SGD:S000001091)
GO-CAM causal activity model. Organism: Saccharomyces cerevisiae S288C.

Other statements:
- FSH1 (located in cytoplasm) [PMID 14562095]
- FSH1 (located in nucleus) [PMID 14562095]